phenanthridone
Mus musculus, Comparative Toxicogenomics Database, MeSH C040601

Interactions in context:
- phenanthridone analog inhibits the reaction [endotoxin, Escherichia coli results in increased expression of CCL3 protein] (PMID 12006805)
- phenanthridone analog inhibits the reaction [endotoxin, Escherichia coli results in increased expression of CXCL2 protein] (PMID 12006805)
- phenanthridone analog inhibits the reaction [endotoxin, Escherichia coli results in increased expression of TNF protein] (PMID 12006805)

Effects on cell and tissue processes:
- phenanthridone analog inhibits the reaction [Peroxynitrous Acid results in increased positive regulation of NAD+ ADP-ribosyltransferase activity], in Macrophages, Cell Line, Tumor (PMID 12006805)
- phenanthridone analog inhibits the reaction [[Peroxynitrous Acid results in increased positive regulation of NAD+ ADP-ribosyltransferase activity] which results in increased abundance of Poly Adenosine Diphosphate Ribose], in Macrophages, Cell Line, Tumor (PMID 12006805)
- phenanthridone inhibits the reaction [Peroxynitrous Acid results in increased positive regulation of NAD+ ADP-ribosyltransferase activity], in Macrophages, Cell Line, Tumor (PMID 12006805)
- phenanthridone inhibits the reaction [[Peroxynitrous Acid results in increased positive regulation of NAD+ ADP-ribosyltransferase activity] which results in increased abundance of Poly Adenosine Diphosphate Ribose], in Macrophages, Cell Line, Tumor (PMID 12006805)
- phenanthridone analog inhibits the reaction [Peroxynitrous Acid results in increased positive regulation of necrotic cell death], in Thymocytes, Cells, Cultured (PMID 12006805)
- phenanthridone inhibits the reaction [Peroxynitrous Acid results in increased positive regulation of necrotic cell death], in Thymocytes, Cells, Cultured (PMID 12006805)
- phenanthridone analog inhibits the reaction [endotoxin, Escherichia coli results in increased positive regulation of nitric oxide biosynthetic process], in Macrophages, Cell Line, Tumor (PMID 12006805)
- phenanthridone analog inhibits the reaction [[endotoxin, Escherichia coli results in increased positive regulation of nitric oxide biosynthetic process] which results in increased abundance of Nitrogen Oxides], in Macrophages, Cell Line, Tumor (PMID 12006805)
